CLH1 (Chlorophyllase-1, O22527), Arabidopsis thaliana

Lipid metabolism enzyme curated in SwissLipids (SLP:000001498). Curated reactions: 1.

1. H2O + chlorophyll a => H+ + phytol + chlorophyllide a (RHEA:38012)